# HRC
Organism: Homo sapiens
Identifier: P23327
Protein name: Sarcoplasmic reticulum histidine-rich calcium-binding protein

Regulation collected from pathway and interaction resources:
FAM20C (Extracellular serine/threonine protein kinase FAM20C) activates HRC [PhosphoSite, REACH, RLIMS-P, SIGNOR, Sparser; PMID 28784772, 30319456, 30520731]
Signalling regulators without a cited paper, each activates HRC: GEM, ITGA2, KIR2DL1, KIR2DL3, KIR2DL5B, KIR3DL1, KIR3DL2, PECAM1, SIGLEC10, SIRPB1, UQCC6 [KEGG]
SOX2 (Transcription factor SOX-2) induces transcription of HRC [ExTRI, NTNU.Curated; PMID 15863505]
Phosphorylation at Ser96 by FAM20C [PhosphoSite, REACH, RLIMS-P, SIGNOR, Sparser; PMID 28784772, 30319456, 30520731]
Binding partners, no direction known: TRDN [HPRD, KEGG; PMID 11504710, 11741309, 12480542]

Intercellular roles and location: extracellular, intracellular